Acetyl-CoA + Glycine = CoA + L-2-Amino-3-oxo-butanoic acid ( Glycine and Serine metabolism )

Organism: Homo sapiens
Source: INOH (Pathway Commons 12) MI0025538

Steps:

(1) Transference
Reaction: Acetyl-CoA + Glycine <=> L-2-Amino-3-oxo-butanoic acid + CoA
Compartment: cell
Catalysed by: GCAT
Where:
  L-2-Amino-3-oxo-butanoic acid = 2-amino-3-oxobutanoic acid
  CoA = coenzyme A
Follows, from another pathway: L-Alanine + Glyoxylic acid = Pyruvic acid + Glycine ( Glycine and Serine metabolism ); L-Arginine + Glycine = L-Ornithine + Guanidino-acetic acid ( Glycine and Serine metabolism ); L-Tetrahydro-folic acid + L-Serine = 5,10-Methylene-tetrahydro-folic acid + Glycine + H2O ( Glycine and Serine metabolism )

Members (1): GCAT